Organism: Homo sapiens
Source: CollecTRI2
Regulator class: DNA-binding transcription factor
Content: signed links from curated resources and from text mining of abstracts (ExTRI2); counts in brackets are statements of an increase or a decrease

Activated targets (62):
- ATF6 (activating transcription factor 6): ExTRI2; PMID 37209959
- TH (tyrosine hydroxylase): ExTRI2 (2 up, 0 down); PMID 18501887, 19254708, 22323723, 17531968
- IL31 (interleukin 31): ExTRI2 (3 up, 0 down); PMID 24373353, 24853951, 23694808
- LGALS9 (galectin 9): ExTRI2; PMID 34581822
- SMAD9 (SMAD family member 9): ExTRI2; PMID 36539767
- GATA3 (GATA binding protein 3): ExTRI2 (2 up, 1 down); PMID 29111212, 18501887, 11702066, 16301641
- VIP (vasoactive intestinal peptide): ExTRI2; PMID 21989918
- CALB2 (calbindin 2): ExTRI2; PMID 21989918
- MYH7 (myosin heavy chain 7): ExTRI2; PMID 34146546
- CSF2 (colony stimulating factor 2): ExTRI2; PMID 31900338
- SLC6A2 (solute carrier family 6 member 2): ExTRI2; PMID 21241805
- CHIA (chitinase acidic): ExTRI2 (2 up, 0 down); PMID 12215441
- ASCL1 (achaete-scute family bHLH transcription factor 1): ExTRI2; PMID 31819055, 16145670, 17531968
- IGHE (immunoglobulin heavy constant epsilon): ExTRI2; PMID 1687725
- RYR2 (ryanodine receptor 2): ExTRI2; PMID 34146546
- IL33 (interleukin 33): ExTRI2 (3 up, 0 down); PMID 29522849, 26135397, 25088053
- PDK4 (pyruvate dehydrogenase kinase 4): GOA; PMID 24161931
- IL5 (interleukin 5): ExTRI2 (2 up, 0 down); PMID 7925557, 25903499, 26135397
- EDN1 (endothelin 1): ExTRI2; PMID 21237142
- MSX1 (msh homeobox 1): ExTRI2, GEREDB; PMID 9671575
- FBLN1 (fibulin 1): ExTRI2 (4 up, 0 down); PMID 23036802, 24745730, 24754847
- MYH6 (myosin heavy chain 6): ExTRI2, GEREDB (2 up, 0 down); PMID 15485823, 11994297, 34146546
- ABRA (actin binding Rho activating protein): ExTRI2, GOA; PMID 24161931, 31201155
- TTN (titin): ExTRI2; PMID 34146546
- CTLA4 (cytotoxic T-lymphocyte associated protein 4): ExTRI2; PMID 33969495
- NRP1 (neuropilin 1): ExTRI2, GEREDB; PMID 12613541, 10675351
- ACTC1 (actin alpha cardiac muscle 1): ExTRI2; PMID 25834424
- FOXO1 (forkhead box O1): ExTRI2 (2 up, 0 down); PMID 24745730
- MEF2C (myocyte enhancer factor 2C): ExTRI2; PMID 31628386
- HAND1 (heart and neural crest derivatives expressed 1): ExTRI2 (2 up, 0 down); PMID 22323723, 17531968, 20155416
- IL4 (interleukin 4): ExTRI2 (6 up, 0 down); PMID 29371289, 14767441, 12532109, 25903499, 31696313, 26135397, 24853951, 29128405 and 2 more
- CACNA1C (calcium voltage-gated channel subunit alpha1 C): ExTRI2 (2 up, 0 down); PMID 24365142
- IL15 (interleukin 15): ExTRI2 (3 up, 0 down); PMID 32444497, 33477602, 33522483, 24745730
- PHOX2A (paired like homeobox 2A): ExTRI2, TRRUST, GEREDB; PMID 16280598, 14506227, 18501887, 17531968
- SHH (sonic hedgehog signaling molecule): ExTRI2, GEREDB, NTNU Curated (13 up, 0 down); PMID 16717186, 12070084, 20826535, 10804186, 20386744, 22438573, 25868783, 19341725
- GJA5 (gap junction protein alpha 5): ExTRI2, GEREDB (2 up, 0 down); PMID 16530167
- TSLP (thymic stromal lymphopoietin): ExTRI2; PMID 32139713
- ID1 (inhibitor of DNA binding 1): GOA; PMID 24161931
- ACTN2 (actinin alpha 2): ExTRI2; PMID 25834424
- NKX1-2 (NK1 homeobox 2): ExTRI2; PMID 29653123
- POSTN (periostin): GOA; PMID 24161931
- NPPA (natriuretic peptide A): ExTRI2, TRRUST (5 up, 0 down); PMID 12392994, 16530167, 34146546
- PHOX2B (paired like homeobox 2B): ExTRI2 (3 up, 0 down); PMID 21453680, 16280598, 35325230
- NPPB (natriuretic peptide B): ExTRI2, GEREDB (2 up, 0 down); PMID 11994297, 16530167
- ALK (ALK receptor tyrosine kinase): ExTRI2; PMID 21989914
- GJA1 (gap junction protein alpha 1): ExTRI2 (2 up, 0 down); PMID 24745730, 25834424, 28219934
- GFAP (glial fibrillary acidic protein): ExTRI2; PMID 16327009
- IL6 (interleukin 6): ExTRI2, GEREDB (2 up, 1 down); PMID 19678539, 7925557, 20675368
- TBX5 (T-box transcription factor 5): ExTRI2; PMID 31628386
- DKK1 (dickkopf Wnt signaling pathway inhibitor 1): ExTRI2; PMID 24745730
- UCP3 (uncoupling protein 3): GOA; PMID 24161931
- IGFBP5 (insulin like growth factor binding protein 5): ExTRI2; PMID 24745730
- NTRK1 (neurotrophic receptor tyrosine kinase 1): ExTRI2; PMID 18724272
- TNNT2 (troponin T2, cardiac type): ExTRI2; PMID 25834424
- MET (MET proto-oncogene, receptor tyrosine kinase): ExTRI2; PMID 29653123
- SNAI1 (snail family transcriptional repressor 1): ExTRI2; PMID 28538179
- DBH (dopamine beta-hydroxylase): ExTRI2, TRRUST (8 up, 1 down); PMID 14512028, 24565998, 16280598, 14506227, 16165122, 22323723
- IL13 (interleukin 13): ExTRI2 (2 up, 0 down); PMID 25903499, 32139713, 26135397
- FCGR2B (Fc gamma receptor IIb): ExTRI2; PMID 21685887
- GATA4 (GATA binding protein 4): ExTRI2, TRRUST; PMID 11994297, 31628386
- MYCN (MYCN proto-oncogene, bHLH transcription factor): ExTRI2; PMID 21989914, 36598365
- PRL (prolactin): ExTRI2 (3 up, 0 down); PMID 24745730, 28219934

Repressed targets (35):
- FGF1 (fibroblast growth factor 1): ExTRI2 (0 up, 2 down); PMID 30270745, 37664846
- NELFCD (negative elongation factor complex member C/D): ExTRI2 (0 up, 2 down); PMID 22763435
- FGF18 (fibroblast growth factor 18): ExTRI2 (0 up, 3 down); PMID 29241443, 37664846, 27267714
- FGF9 (fibroblast growth factor 9): ExTRI2 (0 up, 4 down); PMID 30852242, 30270745
- SLC18A3 (solute carrier family 18 member A3): ExTRI2, GEREDB (0 up, 2 down); PMID 19254708
- EIF2S3 (eukaryotic translation initiation factor 2 subunit gamma): GOA; PMID 24161931
- ADIPOQ (adiponectin, C1Q and collagen domain containing): ExTRI2; PMID 34014371
- CHAT (choline O-acetyltransferase): ExTRI2, GEREDB (1 up, 2 down); PMID 19254708, 21989918
- IRX5 (iroquois homeobox 5): ExTRI2; PMID 28576769
- SOX9 (SRY-box transcription factor 9): ExTRI2, GEREDB (0 up, 2 down); PMID 19932774
- IRX3 (iroquois homeobox 3): ExTRI2; PMID 28576769
- UTY (ubiquitously transcribed tetratricopeptide repeat containing, Y-linked): GOA; PMID 24161931
- IRX4 (iroquois homeobox 4): ExTRI2; PMID 10625552, 11784028
- SLIT3 (slit guidance ligand 3): GOA; PMID 24161931
- ACAN (aggrecan): ExTRI2, GEREDB (0 up, 2 down); PMID 19932774
- TNF (tumor necrosis factor): ExTRI2 (1 up, 4 down); PMID 21093509, 20675368
- NANOG (Nanog homeobox): ExTRI2; PMID 19785992
- GNAI1 (G protein subunit alpha i1): GOA; PMID 24161931
- BMP7 (bone morphogenetic protein 7): GOA; PMID 24161931
- DLX5 (distal-less homeobox 5): ExTRI2 (0 up, 2 down); PMID 21558373
- IL1B (interleukin 1 beta): ExTRI2; PMID 20675368
- PDE4D (phosphodiesterase 4D): ExTRI2 (1 up, 1 down); PMID 20675368
- IL1A (interleukin 1 alpha): ExTRI2; PMID 20675368
- COL2A1 (collagen type II alpha 1 chain): GEREDB; PMID 19932774
- ANGPT2 (angiopoietin 2): ExTRI2; PMID 30852242
- PTGS2 (prostaglandin-endoperoxide synthase 2): ExTRI2 (0 up, 3 down); PMID 20675368
- ALX4 (ALX homeobox 4): ExTRI2 (0 up, 2 down); PMID 28576769, 11850405
- FGF2 (fibroblast growth factor 2): ExTRI2; PMID 30270745, 12397375
- FCER2 (Fc epsilon receptor II): ExTRI2; PMID 2523937
- GLI3 (GLI family zinc finger 3): ExTRI2, Pavlidis2021 (1 up, 4 down); PMID 11850405, 25453830, 33006313, 28576769, 18832070
- RUNX2 (RUNX family transcription factor 2): ExTRI2 (0 up, 2 down); PMID 19144722
- CASZ1 (castor zinc finger 1): ExTRI2; PMID 36243768
- MMP15 (matrix metallopeptidase 15): ExTRI2 (0 up, 2 down); PMID 34940120
- ARG1 (arginase 1): ExTRI2; PMID 24948368
- DLX6 (distal-less homeobox 6): ExTRI2 (0 up, 2 down); PMID 21558373

Targets with no sign in the literature, given a positive sign by the database's default rules (13):
- CCR3 (C-C motif chemokine receptor 3): ExTRI2; PMID 11574748
- CCR4 (C-C motif chemokine receptor 4): ExTRI2; PMID 11574748
- CCR8 (C-C motif chemokine receptor 8): ExTRI2; PMID 11574748
- DEGS1 (delta 4-desaturase, sphingolipid 1): ExTRI2; PMID 23672204
- EDNRA (endothelin receptor type A): ExTRI2; PMID 19017795
- KLF2 (KLF transcription factor 2): ExTRI2; PMID 36620995
- LUC7L3 (LUC7 like 3 pre-mRNA splicing factor): ExTRI2; PMID 28959347
- NEBL (nebulette): ExTRI2; PMID 15253763
- NRG1 (neuregulin 1): ExTRI2; PMID 25497097
- NTRK2 (neurotrophic receptor tyrosine kinase 2): ExTRI2; PMID 21989914
- PDGFRB (platelet derived growth factor receptor beta): ExTRI2; PMID 21350214
- PTGDR2 (prostaglandin D2 receptor 2): ExTRI2; PMID 11574748
- TBX3 (T-box transcription factor 3): ExTRI2; PMID 25453830

Regulator: HAND2 (heart and neural crest derivatives expressed 2)
